Compound: 3-Oxo-5,6-dehydrosuberyl-CoA semialdehyde
KEGG compound C19946

Properties
- Formula: C29H44N7O19P3S
- Exact mass: 919.1626
- Mol weight: 919.6814

Reactions
- 3-Oxo-5,6-dehydrosuberyl-CoA semialdehyde + NADP+ + H2O <=> 3-Oxo-5,6-dehydrosuberyl-CoA + NADPH + H+ (R09820, EC 1.2.1.91)
- 2-Oxepin-2(3H)-ylideneacetyl-CoA + H2O <=> 3-Oxo-5,6-dehydrosuberyl-CoA semialdehyde (R09836, EC 3.3.2.12)

Pathways
- Phenylalanine metabolism (map00360)
- Metabolic pathways (map01100)
- Microbial metabolism in diverse environments (map01120)

Modules
- Phenylacetate degradation, phenylaxetate => acetyl-CoA/succinyl-CoA (M00878)

Cross-references
- PubChem: 135626412
